Target: MYO5B
Organism: Homo sapiens
Identifier: Q9ULV0
Protein name: Unconventional myosin-Vb

Regulation collected from pathway and interaction resources:
Signalling regulators without a cited paper, each activates MYO5B: MYL4 [Wang]
Signalling regulators without a cited paper, each inhibits MYO5B: S100A4 [Wang]
AR (Androgen receptor) regulates transcription of MYO5B [HTRIdb; PMID 20610535]
HIF1A (Hypoxia-inducible factor 1-alpha) regulates transcription of MYO5B [HTRIdb; PMID 19828020]
Binding partners, no direction known: BNIP2 [HuRI, InnateDB; PMID 25416956]; CFTR [HINT, InnateDB; PMID 17462998, 29924966]; COIL [HPRD, SPIKE; PMID 16713569]; RAB11A [HINT, HPRD, HuRI, InnateDB, Lit-BM-17, SPIKE; PMID 11408590, 11495908, 17462998, 17507647, 24248336, 26553929, 16713569]; RAB11B [HINT, HPRD, HuRI, SPIKE; PMID 11408590, 17507647, 16713569]; RAB11FIP2 [HINT, HPRD, Lit-BM-17, SPIKE; PMID 11495908, 12393859, 16473632, 16713569]; RAB25 [HINT, HPRD, HuRI, SPIKE; PMID 11408590, 17507647, 16713569]; SMAD3 [HPRD, SPIKE; PMID 15527767]

Intercellular roles and location: intracellular